ACOX2 (Homo sapiens): relations recorded in KEGG
These relations were computed from reaction records, so a cited paper may support only one of the underlying steps.

ACOX2 catalyses a step that follows the step catalysed by CHDH; FADS2; RETSAT; SCD5; SRD5A3.
ACOX2 catalyses a step that precedes the step catalysed by CHDH; FADS2; RETSAT; SCD5; SRD5A3.